Pathway figure: An illustration of two pathways for GABA synthesis from glutamine
Paper: Astrocytic Control of Biosynthesis and Turnover of the Neurotransmitters Glutamate and GABA. Arne Schousboe, et al. Front Endocrinol (Lausanne). 2013;4:102. PMC3744088, F3
Automatic matches of the figure's words to Homo sapiens gene names (unchecked): GAD1, PAG1, SERPINA1

Caption: An illustration of two pathways for GABA synthesis from glutamine. The bold arrow illustrates the predominant pathway where the carbon skeleton of glutamine is metabolized via the TCA cycle prior to synthesis of GABA. The thin arrow illustrates the direct synthesis of GABA from glutamine without involvement of the TCA cycle. Note that AAT is present in both the cytosol and the mitochondrial matrix. αKG, α-ketoglutarate; PAG, phosphate-activated glutaminase; ATT, aspartate aminotransferase; GAD, glutamate decarboxylase.
